Activation of the canonical mTORC1 signaling in response to insulin via phosphorylation and inhibition of TSC2 (Human)
GO-CAM causal activity model. Organism: Homo sapiens.
Gene products: AKT1, EIF4E, EIF4EBP1, MTOR, PIK3CA, RHEB, RPS6, RPS6KB1, RPS6KB2, TSC2

Steps, upstream to downstream:
1. protein serine/threonine kinase activity, enabled by AKT1 [direct assay: PMID 12172553]
   input: TSC2 [PMID 12172553]
   occurs in: membrane [PMID 24529379]
   part of: negative regulation of protein localization to lysosome (part of positive regulation of TORC1 signaling (part of cellular response to insulin stimulus)) [PMID 24529379]
   small-molecule activator (+): 1-phosphatidyl-1D-myo-inositol 3,4,5-trisphosphate(7-)
   directly negatively regulates (-) step 2 (TSC2 GTPase activator activity) [direct assay: PMID 12172553]
2. GTPase activator activity, enabled by TSC2 [direct assay: PMID 12906785, PMID 24529379, PMID 9045618]
   input: RHEB [PMID 24529379, PMID 9045618]
   occurs in: lysosomal membrane [PMID 24529379]
   part of: negative regulation of TORC1 signaling (part of cellular response to starvation) [PMID 12906785, PMID 9045618]
   directly negatively regulates (-) step 3 (RHEB protein serine/threonine kinase activator activity) [direct assay: PMID 12906785, PMID 24529379, PMID 9045618]
3. protein serine/threonine kinase activator activity, enabled by RHEB [direct assay: PMID 15854902, PMID 29236692]
   input: MTOR [PMID 15854902, PMID 29236692]
   occurs in: lysosomal membrane [PMID 24529379]
   part of: positive regulation of TORC1 signaling (part of cellular response to nutrient levels) [PMID 29236692]
   directly positively regulates (+) step 8 (MTOR protein serine/threonine kinase activity) [direct assay: PMID 15854902, PMID 29236692]; step 4 (MTOR protein serine/threonine kinase activity) [direct assay: PMID 15854902, PMID 29236692]
4. protein serine/threonine kinase activity, enabled by MTOR [direct assay: PMID 12087098, PMID 29750193]
   input: RPS6KB2 [PMID 12087098, PMID 29750193]; RPS6KB1 [PMID 29750193]
   occurs in: lysosomal membrane [PMID 30956113]
   part of: TORC1 signaling (part of cellular response to nutrient levels) [PMID 12087098]
   directly positively regulates (+) step 6 (RPS6KB2 protein serine/threonine kinase activity) [direct assay: PMID 12087098, PMID 29750193]; step 5 (RPS6KB1 protein serine/threonine kinase activity) [direct assay: PMID 12087098, PMID 29750193]
5. protein serine/threonine kinase activity, enabled by RPS6KB1 [direct assay: PMID 1922062]
   input: RPS6 [PMID 1922062]
   part of: positive regulation of translational initiation [PMID 1922062]
   directly positively regulates (+) step 7 (RPS6 structural constituent of ribosome) [direct assay: PMID 1922062]
6. protein serine/threonine kinase activity, enabled by RPS6KB2 [direct assay: PMID 29750193]
   input: RPS6 [PMID 29750193]
   part of: positive regulation of translational initiation [PMID 29750193]
   directly positively regulates (+) step 7 (RPS6 structural constituent of ribosome) [direct assay: PMID 29750193]
7. structural constituent of ribosome, enabled by RPS6 [direct assay: PMID 34314702, PMID 8706699]
   occurs in: cytosolic ribosome [PMID 8706699]
   part of: cytoplasmic translation [PMID 34314702, PMID 8706699]
8. protein serine/threonine kinase activity, enabled by MTOR [direct assay: PMID 29750193]
   input: EIF4EBP1 [PMID 29750193]
   occurs in: lysosomal membrane [PMID 30956113]
   part of: positive regulation of translational initiation (part of TORC1 signaling (part of cellular response to nutrient levels)) [PMID 29750193]
   directly negatively regulates (-) step 9 (EIF4EBP1 translation repressor activity) [direct assay: PMID 29750193]
9. translation repressor activity, enabled by EIF4EBP1 [direct assay: PMID 22578813]
   input: EIF4E [PMID 22578813]
   part of: negative regulation of translational initiation [PMID 22578813]
10. 1-phosphatidylinositol-4,5-bisphosphate 3-kinase activity, enabled by PIK3CA [direct assay: PMID 28676499]
   output: 1-phosphatidyl-1D-myo-inositol 3,4,5-trisphosphate(7-) [PMID 28676499]
   part of: positive regulation of protein localization to membrane (part of cellular response to insulin stimulus) [PMID 28676499]